Pathway: coenzyme A biosynthesis
Organism: Prochlorococcus marinus (strain MIT 9211)

Class: Cofactor biosynthesis

Sub-pathway: CoA from (R)-pantothenate
Step 4 of 5: Phosphopantetheine adenylyltransferase, gene coaD (P9211_08801), UniProt A9BAE9, EC 2.7.7.3
  (R)-4'-phosphopantetheine + ATP + H(+) = 3'-dephospho-CoA + diphosphate [RHEA:19801]
  Cofactors: Mg(2+)
  Location: Cytoplasm
  Function: Reversibly transfers an adenylyl group from ATP to 4'-phosphopantetheine, yielding dephospho-CoA (dPCoA) and pyrophosphate.
  Evidence for the pathway: by sequence model
